MIR603 (Homo sapiens): relations recorded in Comparative Toxicogenomics Database

MIR603 is affected by Silver [PMID 24974767]; progesterone [PMID 22950660].